The research strategy that integrates omics data to explore bioactive products and biosynthesis pathway analysis of hispidin
The integration of metabolome and proteome reveals bioactive polyphenols and hispidin in ARTP mutagenized Phellinus baumii. Henan Zhang, et al. Sci Rep. 2019;9:16172. PMC6838117, F6

The research strategy that integrates omics data to explore bioactive products and biosynthesis pathway analysis of hispidin. The solid lines represent the confirmed metabolic pathway. Dotted lines represent presumed metabolic pathway. The red arrows represent the upregulated steps in A67 strain. Dotted arrows represent the presumed steps. The histograms represent the relative expression level of the proteins in the SH1 and A67 strains.
